GMP biosynthesis via salvage pathway in Brucella anthropi (strain ATCC 49188 / DSM 6882 / CCUG 24695 / JCM 21032 / LMG 3331 / NBRC 15819 / NCTC 12168 / Alc 37) (Ochrobactrum anthropi)

Class: Purine metabolism

Sub-pathway: GMP from guanine
Step 1 of 1: Xanthine-guanine phosphoribosyltransferase, gene gpt (Oant_2133), UniProt A6X0U5, EC 2.4.2.-, 2.4.2.22
  guanine + 5-phospho-alpha-D-ribose 1-diphosphate => GMP + diphosphate [RHEA:25424]
  xanthine + 5-phospho-alpha-D-ribose 1-diphosphate => XMP + diphosphate [RHEA:10800]
  hypoxanthine + 5-phospho-alpha-D-ribose 1-diphosphate => IMP + diphosphate [RHEA:17973]
  Cofactors: Mg(2+)
  Location: Cell inner membrane; Peripheral membrane protein
  Function: Purine salvage pathway enzyme that catalyzes the transfer of the ribosyl-5-phosphate group from 5-phospho-alpha-D-ribose 1-diphosphate (PRPP) to the N9 position of the 6-oxopurines guanine and xanthine to form the corresponding ribonucleotides GMP (guanosine 5'-monophosphate) and XMP (xanthosine 5'-monophosphate), with the release of PPi. To a lesser extent, also acts on hypoxanthine.
  Evidence for the pathway: by sequence model
